One subsystem of OptFlux repository model iMF721, a genome-scale metabolic model of an organism that the file does not name: 2 reactions and 2 genes.
The model file names no subsystems; reactions are grouped by the subsystem or pathway that their identifiers have in BiGG, VMH, KEGG or MetaCyc, so a group may be only a fragment of its pathway.

1. myo-Inositol 1-phosphate phosphahydrolase, EC 3.1.3.25
   H2O + Inositol 1-phosphate <=> Phosphate + H+ + L-Inositol  (cytosol)
   Genes: PSHAa0323 and PSHAa0208

2. myo-Inositol 4-phosphate phosphahydrolase, EC 3.1.3.25
   H2O + Inositol 4-phosphate => Phosphate + H+ + L-Inositol  (cytosol)
   Genes: PSHAa0323 and PSHAa0208

Subsystem: Inositol phosphate metabolism